KLB (Homo sapiens): relations recorded in Comparative Toxicogenomics Database
Gene-to-gene relations here were derived automatically, often by joining two papers through a shared chemical. They need not mean that one gene acts on the other.

KLB has its expression controlled by INS [PMID 28628672].
KLB is affected by 3-isobutyl-1-methyl-7H-xanthine [PMID 28628672]; 4,4'-sulfonyldiphenol [PMID 27685785, 33297965]; CGP 52608 [PMID 28238834]; O-methyleugenol [PMID 32234424]; Silver [PMID 26014281]; aflatoxin B1 [PMID 19770486, 21641981, 22100608, 27153756]; aristolochic acid A [PMID 33212167]; benzo[a]pyrene [PMID 26238291, 27901495, 30157460, 32234424]; benzo[a]pyrene diol epoxide I [PMID 26238291]; bisphenol A [PMID 27685785, 30903817, 34585602]; copper(II) sulfate [PMID 19549813]; cyclosporin A [PMID 25562108, 27989131]; cylindrospermopsin [PMID 24921660]; dexamethasone [PMID 25047013, 28628672]; hydrogen peroxide [PMID 20044591]; indometacin [PMID 28628672]; leflunomide [PMID 28988120]; nickel atom [PMID 24768652, 25583101]; perfluorononanoic acid [PMID 32588087]; permethrin [PMID 37047231]; propanal [PMID 26079696]; silicon dioxide [PMID 25895662]; sodium arsenite [PMID 29301061]; tris(2-butoxyethyl) phosphate [PMID 29024780]; urethane [PMID 28818685].
KLB is affected by valproic acid [PMID 19101580, 25979313, 29154799]; vorinostat [PMID 27188386].
KLB is in a complex with RORA.